Organism: Mus musculus
Source: TRRUST v2
Content: regulatory links found by sentence-based text mining and checked by hand

Repressed targets (1):
- Gli3 (GLI-Kruppel family member GLI3): PMID 20360384

Targets reported both ways (1):
- Gli2 (GLI-Kruppel family member GLI2): PMID 25760946, 23034632

Transcription factor: Sufu (SUFU negative regulator of hedgehog signaling)
